(-)-Anabasine (cpd19105) in ModelSEED biochemistry

formula C10H15N2, charge 1, mass 162.0; SMILES c1cncc([C@@H]2CCCC[NH2+]2)c1; InChIKey MTXSIJUGVMTTMU-JTQLQIEISA-O

KEGG C11357

Formed in:
- H+ + Niacin + Piperideine => CO2 + (-)-Anabasine (rxn15519)
- Anatalline => (-)-Anabasine (rxn15638)